APM2 (SGD:S000001011)
GO-CAM causal activity model. Organism: Saccharomyces cerevisiae S288C.

Annotated activities:
- APM2 acts in Golgi to vacuole transport [mutant phenotype: PMID 17003107]
- APM2 has no recorded molecular function [no data found: GO_REF:0000015]
Other statements:
- APM2 (located in early endosome) [direct assay: PMID 26658609]
- APM2 (located in nucleus) [high throughput direct assay: PMID 26928762]
- APM2 (located in trans-Golgi network) [direct assay: PMID 26658609]